(L-Threonyl)adenylate + Peptidyl-carrier protein <=> AMP + L-Threonyl-[L-threonyl-carrier protein]
KEGG reaction R12773

Equation:
(L-Threonyl)adenylate + Peptidyl-carrier protein <=> AMP + L-Threonyl-[L-threonyl-carrier protein]

Compounds:
- AMP (C00020, C10H14N5O7P)
- Peptidyl-carrier protein (C21097, HSR)
- L-Threonyl-[L-threonyl-carrier protein] (C21976, C4H8NO2R)
- (L-Threonyl)adenylate (C22386, C14H21N6O9P)

Enzymes:
- L-threonine---[L-threonyl-carrier protein] ligase (EC 6.2.1.70)

Comment:
- the second step of two-step reaction (see R12774, R12772+R12773)

Cross-references:
- RHEA: 61695
